Irani2015 - Genome-scale metabolic model of P.pastoris N-glycosylation (BioModels BIOMD0000001096): Glycine, serine and threonine metabolism
Organism: Komagataella pastoris
17 reactions and 18 genes.

1. 3-Phospho-D-glycerate:NAD+ 2-oxidoreductase (r86)
   NAD+_C21H27N7O14P2 + 3-Phospho-D-glycerate_C3H7O7P => NADH_C21H29N7O14P2 + H+_H + 3-Phosphonooxypyruvate_C3H5O7P  (cytosol)
   Genes: PAS_chr2-1_0657

2. L-homoserine:NADP+ oxidoreductase (r46)
   H+_H + NADPH_C21H30N7O17P3 + L-Aspartate 4-semialdehyde_C4H7NO3 => NADP+_C21H28N7O17P3 + L-Homoserine_C4H9NO3  (cytosol)
   Genes: PAS_chr1-4_0049

3. ATP:L-homoserine O-phosphotransferase (r575)
   ATP_C10H16N5O13P3 + L-Homoserine_C4H9NO3 => ADP_C10H15N5O10P2 + O-Phospho-L-homoserine_C4H10NO6P  (cytosol)
   Genes: PAS_chr3_0899

4. O-phospho-L-homoserine phosphate-lyase (adding (r953)
   H2O_H2O + O-Phospho-L-homoserine_C4H10NO6P => Orthophosphate_H3O4P + L-Threonine_C4H9NO3  (cytosol)
   Genes: PAS_chr2-1_0269

5. L-threonine acetaldehyde-lyase (glycine-forming) (r876)
   L-Threonine_C4H9NO3 <=> Acetaldehyde_C2H4O + Glycine_C2H5NO2  (cytosol)
   Genes: PAS_chr4_0112

6. glycine:oxygen oxidoreductase (deaminating); (r243)
   H2O_H2O + Oxygen_O2 + Glycine_C2H5NO2 => Glyoxylate_C2H2O3 + H2O2_H2O2 + NH3_H3N  (cytosol)
   Genes: PAS_chr3_1033

7. L-threonine ammonia-lyase (2-oxobutanoate-forming) (r958)
   L-Threonine_C4H9NO3 => NH3_H3N + 2-Oxobutanoate_C4H6O3  (cytosol)
   Genes: (PAS_chr1-4_0243) or (PAS_chr2-2_0408)

8. 3-Phosphoserine:2-oxoglutarate aminotransferase (r535)
   L-Glutamate_C5H9NO4 + 3-Phosphonooxypyruvate_C3H5O7P => 2-Oxoglutarate_C5H6O5 + O-Phospho-L-serine_C3H8NO6P  (cytosol)
   Genes: PAS_chr3_0566

9. ectoine hydroxylase (r110)
   2-Oxoglutarate_C5H6O5 + Oxygen_O2 + L-Ectoine_C6H10N2O2 => CO2_CO2 + Succinate_C4H6O4 + 5-Hydroxyectoine_C6H10N2O3  (cytosol)
   Genes: PAS_c034_0011

10. O-phospho-L-serine phosphohydrolase (r714)
   H2O_H2O + O-Phospho-L-serine_C3H8NO6P => Orthophosphate_H3O4P + L-Serine_C3H7NO3  (cytosol)
   Genes: PAS_chr4_0285

11. L-serine hydro-lyase [adding 1-C-(indol-3-yl)glycerol 3-phosphate; (r911)
   Indoleglycerol phosphate_C11H14NO6P + L-Serine_C3H7NO3 => H2O_H2O + D-Glyceraldehyde 3-phosphate_C3H7O6P + L-Tryptophan_C11H12N2O2  (cytosol)
   Genes: (PAS_chr3_0634) or (PAS_chr2-1_0679)

12. L-serine hydro-lyase (adding homocysteine; L-cystathionine-forming) (r916)
   L-Serine_C3H7NO3 + L-Homocysteine_C4H9NO2S => H2O_H2O + L-Cystathionine_C7H14N2O4S  (cytosol)
   Genes: PAS_chr2-2_0137

13. L-serine ammonia-lyase (r957)
   L-Serine_C3H7NO3 => Pyruvate_C3H4O3 + NH3_H3N  (cytosol)
   Genes: (PAS_chr1-4_0243) or (PAS_chr2-2_0408)

14. succinyl-CoA:glycine C-succinyltransferase (decarboxylating) (r385)
   Succinyl-CoA_C25H40N7O19P3S + Glycine_C2H5NO2 => CO2_CO2 + CoA_C21H36N7O16P3S + 5-Aminolevulinate_C5H9NO3  (mitochondrion)
   Genes: PAS_chr2-1_0716

15. glycine:lipoylprotein oxidoreductase (decarboxylating and (r244)
   Glycine_C2H5NO2 + Lipoylprotein_C8H14NOS2R => CO2_CO2 + S-Aminomethyldihydrolipoylprotein_C9H19N2OS2R  (mitochondrion)
   Genes: PAS_FragB_0053

16. S-aminomethyldihydrolipoylprotein:(6S)-tetrahydrofolate (r306)
   S-Aminomethyldihydrolipoylprotein_C9H19N2OS2R + Tetrahydrofolate_C19H23N7O6 => Dihydrolipoylprotein_C8H16NOS2R + 5,10-Methylenetetrahydrofolate_C20H23N7O6 + NH3_H3N  (mitochondrion)
   Genes: PAS_chr2-2_0492

17. dihydrolipoylprotein:NAD+ oxidoreductase (r278)
   NAD+_C21H27N7O14P2 + Dihydrolipoylprotein_C8H16NOS2R => H+_H + NADH_C21H29N7O14P2 + Lipoylprotein_C8H14NOS2R  (mitochondrion)
   Genes: PAS_chr2-2_0048